SPDEF: pathway-derived functional interactions
Reactome functional interaction network. Organism: Homo sapiens.

SPDEF is acted on by [expression control] BATF, CTCF, EBF1, FOXA1, MEF2A, USF1, USF2.
SPDEF is functionally linked, without direction, to [same reaction] AR.